Organism: Lactobacillus rhamnosus GG
Source: RegPrecise 3
Regulator type: RNA regulatory element
Size: 2 genes in 2 operons
Method: comparative genomics reconstruction; positions are relative to the first gene's start codon

Regulated operons:
Operon brnQ
  Element: TACAAATGCAACGCG... at -414 (score 87.9)
  brnQ (LGG_00575): Branched-chain amino acid transport system carrier protein
Operon ileS
  Element: CAATAACGTATGAAC... at -248 (score 87.8)
  ileS (LGG_01291): Isoleucyl-tRNA synthetase (EC 6.1.1.5)

Regulon: T-box(Ile) regulon
Biological process: Amino acid metabolism
Effector: Ile-tRNA
Regulator family: RF00230
Regulog: T-box(Ile) - Lactobacillaceae
